Gnpat: innate immunity interactions
Curated in InnateDB. Organism: Mus musculus.

- Complex of 291 interactors (physical association; G3bp1 rna, Mug1 rna, Sepsecs rna, Kif24 rna, Rtn3 rna, Tmem210 rna, Bpifb5 rna, Bcas1 rna, Mamld1 rna, 4933411K16Rik rna, Mfge8 rna, Tead3 rna, Cope rna, P4htm rna, Dnttip1 rna, Rab11fip2 rna, Dnajc10 rna, Src rna, Fbxo28 rna, Fstl4 rna, Mrpl15 rna, Zc3h10 rna, Mob3b rna, Mt4 rna, Bdkrb1 rna, Hmox1 rna, 6030452D12Rik rna, Ubr3 rna, Ikbke rna, Ctnna1 rna, Dcaf7 rna, Kndc1 rna, Camk1g rna, Dcaf5 rna, Hira rna, Ranbp2 rna, Kpnb1 rna, Mink1 rna, BC025446 rna, 1700019G17Rik rna, Ddx17 rna, Taar9 rna, Pgf rna, Mapk8ip2 rna, Rps2 rna, Slc25a4 rna, Chid1 rna, Slc25a1 rna, Pycrl rna, Tmprss3 rna, Gm6460 rna, Draxin rna, Tnxb rna, Fus rna, Rangap1 rna, Stk17b rna, Gtpbp6 rna, Fgfr4 rna, Miox rna, 2310061C15Rik rna, Tnrc6c rna, Nlrc5 rna, Epn1 rna, Dlst rna, Neu1 rna, Asb13 rna, Rere rna, Luc7l2 rna, Srsf1 rna, Ccnc rna, Ebf4 rna, Chd4 rna, Mknk2 rna, Hadh rna, Scarf2 rna, 2310036O22Rik rna, Acsf2 rna, Cxcr4 rna, Ddi2 rna, Mtch2 rna, Zfp692 rna, Ifngr2 rna, March6 rna, Rundc3a rna, Snhg3 rna, Kpna2 rna, Sox15 rna, BC005537 rna, Hdac10 rna, Pcsk7 rna, Npm3 rna, Pfkl rna, Gabarap rna, Serpina10 rna, Ddx51 rna, Sdk2 rna, Csnk1g2 rna, Pi4ka rna, Rnf115 rna, Sumo3 rna, Gnpat rna, Masp2 rna, Tbrg4 rna, Vamp2 rna, Sdf2l1 rna, Alg9 rna, Cth rna, Parvg rna, Tssk5 rna, Sh3rf1 rna, Zranb2 rna, Sec24c rna, Recql5 rna, Psmd6 rna, Parl rna, Rsl24d1 rna, Rnf5 rna, Mdn1 rna, Rab4b rna, Rexo1 rna, Thumpd3 rna, Atp13a2 rna, Pou2af1 rna, Timm23 rna, Chd3 rna, Tmbim6 rna, Ifrd2 rna, Srsf5 rna, Gnas rna, Smg5 rna, Hnrnpab rna, Mal rna, Pex19 rna, Srpr rna, Rnf4 rna, Olfr1163 rna, Traf2 rna, Bap1 rna, Aspa rna, Shisa5 rna, Acaca rna, Ddx50 rna, Olfr684 rna, Rbx1 rna, Coq6 rna, Dtnb rna, Eif4g1 rna, Morc2a rna, Opn5 rna, Anapc2 rna, Lrrc33 rna, Rabggtb rna, Pdia6 rna, Tcf3 rna, Glt8d1 rna, Wdr61 rna, Inhbb rna, Adnp2 rna, Ilf3 rna, Ubp1 rna, Ranbp3 rna, R3hdm1 rna, Mcm7 rna, Xrn2 rna, Hiat1 rna, Mcm4 rna, Pa2g4 rna, P2rx4 rna, Dand5 rna, Slc29a1 rna, Elovl1 rna, Ccna2 rna, Rbm38 rna, Dtymk rna, Appbp2 rna, ORF61 rna, Mef2d rna, Mkrn1 rna, Tkt rna, Ddx49 rna, Dgkz rna, Amy1 rna, Nat10 rna, Ankzf1 rna, Cabin1 rna, Ptp4a2 rna, Lactb2 rna, Pml rna, Imp3 rna, Polr2d rna, Bst2 rna, Emd rna, 2010204K13Rik rna, D4Wsu53e rna, Lrrc71 rna, Rcl1 rna, Arhgap23 rna, Ahcy rna, Bhlhe40 rna, Cyb5r1 rna, Bag3 rna, Ivns1abp rna, Lphn1 rna, Ak2 rna, Spcs3 rna, Tug1 rna, Nedd8 rna, B4galt1 rna, Pitpnm2 rna, 2410001C21Rik rna, Actc1 rna, Rasal1 rna, Rnf123 rna, TDPOZ1 rna, 1300001I01Rik rna, Xrcc6bp1 rna, Rer1 rna, Cyb5b rna, Pcnp rna, Stmn1 rna, Nup62 rna, Gna11 rna, Ncapd2 rna, Dpp7 rna, Vipas39 rna, Arfgap1 rna, Cd72 rna, Mll2 rna, Klhdc2 rna, Mll3 rna, Rmnd1 rna, 2810008D09Rik rna, Wdr77 rna, Slc35c2 rna, Tlk2 rna, Pdcd6 rna, Irf3 rna, Rgl2 rna, Rrnad1 rna, Clk1 rna, BC005624 rna, Zcchc17 rna, Fermt3 rna, Dync1li1 rna, Ing4 rna, Ace rna, Mettl22 rna, Tef rna, Dnaja3 rna, Pafah1b3 rna, Pdcd11 rna, Atp2a1 rna, Sall1 rna, Ctsa rna, Atg4d rna, Rbm6 rna, Slc25a12 rna, Psmb7 rna, Dctn2 rna, Ino80 rna, Chtop rna, Fbxl3 rna, Bmi1 rna, Csnk1d rna, Arl1 rna, Clcn4-2 rna, Tuba3a rna, Oxct1 rna, Trim25 rna, Tbc1d23 rna, Pnp rna, Mbtd1 rna, Trim11 rna, Akt3 rna, Kif1c rna, Prpsap1 rna, Smap2 rna, Larp1 rna, Olfr456 rna, Supt4h1 rna, Spata2 rna, Uhrf1bp1l rna, Sae1 rna). rna immunoprecipitation, B cell, spleen, PMID 23553835